Thermodynamics of the reactions of 3-Hexulose-6-Phosphate synthase (EC 4.1.2.43), NIST TECRDB

D-Ribulose 5-phosphate + Formaldehyde = D-arabino-Hex-3-ulose 6-phosphate
  +74FER
  - K' 25000, T 303.15 K, pH 7, rating E